LSM7: pathway-derived functional interactions
Reactome functional interaction network. Organism: Homo sapiens.

LSM7 acts on [catalysis, shared input] ACIN1, BUD13, MFAP1, PNN, PQBP1, PRPF38A, RBMX2, RNPS1, SAP18, SNIP1, UBL5, WBP11, WBP4, ZMAT2.
LSM7 is acted on by [catalysis] DCP1A, DCP1B, DCP2, DDX6, EDC3, EDC4, XRN1.
LSM7 is functionally linked, without direction, to [same complex, shared input] ALYREF, CDC40, CHERP, DDX39B, DDX42, DDX46, DDX5, DHX15, DHX9, FUS, GTF2F1, GTF2F2, HNRNPA1, HNRNPA2B1, HNRNPA3, HNRNPC, HNRNPD, HNRNPF, HNRNPH1, HNRNPH2, HNRNPK, HNRNPL, HNRNPM, HNRNPR, HNRNPU, IK, MTREX, NCBP1, NCBP2, PCBP1, PCBP2, PHF5A, POLR2A, POLR2B, POLR2C, POLR2D, POLR2E, POLR2F, POLR2G, POLR2H, POLR2I, POLR2J, POLR2K, POLR2L, PRP4K, PRPF40A, PTBP1, PUF60, RBM10, RBM17, RBM25, RBM39, RBM5, RBMX, SF3A1, SF3A2, SF3A3, SF3B1, SF3B2, SF3B3, SF3B4, SF3B5, SF3B6, SMNDC1, SMU1, SNRNP70, SNRPA, SNRPA1, SNRPB, SNRPB2, SNRPC, SNRPD1, SNRPD2, SNRPD3, SNRPE, SNRPF, SNRPG, SNRPN, SRRM1, SRRM2, SRRT, SRSF1, SRSF10, SRSF11, SRSF12, SRSF2, SRSF3, SRSF4, SRSF5, SRSF6, SRSF7, SRSF8, SRSF9, TCERG1, TRA2B, U2AF1, U2AF1L4, U2AF2, U2SURP, YBX1.
LSM7 is functionally linked, without direction, to [same complex] DDX23, EFTUD2, LSM1, LSM2, LSM3, LSM4, LSM5, LSM6, LSM8, PATL1, PPIH, PRPF3, PRPF31, PRPF4, PRPF6, PRPF8, RBM42, SART1, SNRNP200, SNRNP27, SNRNP40, SNU13, TXNL4A, USP39.
LSM7 is functionally linked, without direction, to [shared input] CCAR1, DNAJC8, HTATSF1, PPP1R8, SUGP1.